16 alpha-bromo-17 beta-estradiol
Homo sapiens, Comparative Toxicogenomics Database, MeSH C034554

16 alpha-bromo-17 beta-estradiol binds to protein:
- ESR1 (PMID 9751507)

Interactions in context:
- 16 alpha-bromo-17 beta-estradiol inhibits the reaction [Estradiol binds to ESR1 protein] (PMID 9751507)
